rlbp1a (ZFIN:ZDB-GENE-040426-1662)
GO-CAM causal activity model. Organism: Danio rerio.

Annotated activities:
- rlbp1a acts causally upstream of or within optokinetic behavior [mutant phenotype: PMID 18502992]
- rlbp1a acts causally upstream of or within response to light stimulus [mutant phenotype: PMID 18701683]